# Tozadenant (USAN)
KEGG drug D10174

Properties:
* Formula: C19H26N4O4S
* Exact mass: 406.1675
* Mol weight: 406.50

Efficacy:
* Antiparkinsonian, Adenosine A2A receptor antagonist

Targets:
* ADORA2A

Pathways of the targets:
* Neuroactive ligand-receptor interaction (hsa04080)

Classification:
* Target-based classification of drugs > G Protein-coupled receptors > Rhodopsin family > Adenosine > ADORA2A

Comment:
* Treatment of Parkinson's disease, dopaminergic neurotransmission disorders

Cross-references:
* CAS: 870070-55-6
* PubChem: 135626892
* ChEBI: 177494
* PDB-CCD: 9XW[PDBj]
* LigandBox: D10174
